EC 3.1.1.11: pectinesterase (BRENDA) (part 6 of 14)
Reaction: Pectin + n H2O = n methanol + pectate

kcat:
- 1.72 s-1 for Pectin (Citrus pectin (25% esterified), recombinant enzyme, pH 8.5, 50°C); Acetivibrio thermocellus [Rajulapati 2017]
- 2.62 s-1 for Pectin (Citrus pectin (50% esterified), recombinant enzyme, pH 8.5, 50°C); Acetivibrio thermocellus [Rajulapati 2017]
- 22.33 s-1 for Pectin (recombinant enzyme, pH 3.8, 37°C); Aspergillus niger [Zhang 2018]
- 232 s-1 for Pectin (mutant Q153A, pH 7.0, 30°C); Dickeya chrysanthemi [Fries 2007]
- 3.06 s-1 for Pectin (Citrus pectin (75% esterified), recombinant enzyme, pH 8.5, 50°C); Acetivibrio thermocellus [Rajulapati 2017]
- 3.68 s-1 for Pectin (apple pectin, recombinant enzyme, pH 8.5, 50°C); Acetivibrio thermocellus [Rajulapati 2017]
- 3.77 s-1 for Pectin (Citrus pectin (85% esterified), recombinant enzyme, pH 8.5, 50°C); Acetivibrio thermocellus [Rajulapati 2017]
- 40 s-1 for Pectin (mutant Q177A, pH 7.0, 30°C); Dickeya chrysanthemi [Fries 2007]
- 425 s-1 for Pectin (mutant T272A, pH 7.0, 30°C); Dickeya chrysanthemi [Fries 2007]
- 450 s-1 for Pectin (wild-type enzyme, pH 7.0, 30°C); Dickeya chrysanthemi [Fries 2007]
- 47.6 s-1 for citrus pectin (at pH 5.0 and 50°C); Penicillium oxalicum [Tu 2014]
- 59 s-1 for Pectin (mutant M306A, pH 7.0, 30°C); Dickeya chrysanthemi [Fries 2007]
- 68 s-1 for Pectin (mutant V198A, pH 7.0, 30°C); Dickeya chrysanthemi [Fries 2007]

kcat/KM:
- 0.2 mM-1 s-1 for Pectin (Citrus pectin (25% esterified), recombinant enzyme, pH 8.5, 50°C); Acetivibrio thermocellus [Rajulapati 2017]
- 0.55 mM-1 s-1 for Pectin (Citrus pectin (50% esterified), recombinant enzyme, pH 8.5, 50°C); Acetivibrio thermocellus [Rajulapati 2017]
- 0.72 mM-1 s-1 for Pectin (Citrus pectin (75% esterified), recombinant enzyme, pH 8.5, 50°C); Acetivibrio thermocellus [Rajulapati 2017]
- 0.97 mM-1 s-1 for Pectin (apple pectin, recombinant enzyme, pH 8.5, 50°C); Acetivibrio thermocellus [Rajulapati 2017]
- 1.21 mM-1 s-1 for Pectin (Citrus pectin (85% esterified), recombinant enzyme, pH 8.5, 50°C); Acetivibrio thermocellus [Rajulapati 2017]

Specific activity:
- activity in different cultivars, overview; Citrus sinensis, Citrus reticulata, Citrus reticulata × Citrus sinensis [Carbonell 2006]
- method for determination of a low level of pectin methylesterase activity from vegetable products; Citrus sinensis [Giovane 1996]
- 0.246 µmol/min/mg (crude extract); Arabidopsis thaliana [Dedeurwaerder 2009]
- 0.82 µmol/min/mg (crude extract); Aspergillus pseudoglaucus [Arotupin 2008]
- 1.1 µmol/min/mg (crude homogenate); Citrus bergamia [Laratta 2008]
- 1.19 µmol/min/mg; Dickeya chrysanthemi [Pitkänen 1992]
- 1.29 µmol/min/mg (pH 8.0, no NaCl added); Citrus sinensis [Do Amaral 2005]
- 1.82 µmol/min/mg (pH 8.0, 0.15 M NaCl); Citrus sinensis [Do Amaral 2005]
- 1.91 µmol/min/mg (in the absence of Ca2+, pH 6.0, 30°C); Citrus sinensis [Videcoq 2011]
- 11.98 µmol/min/mg (purified enzyme); Arabidopsis thaliana [Dedeurwaerder 2009]
- 115 µmol/min/mg; Glycine max [Moustacas 1986]
- 12.3 µmol/min/mg (purified recombinant enzyme, pH 8.5, 50°C, substrate Citrus pectin DM 50%); Acetivibrio thermocellus [Rajulapati 2017]
- 124 µmol/min/mg (isoenzyme PE I); Aspergillus oryzae [Ueda 1982]
- 1350 µmol/min/mg (pH 8.0, 20°C, 100 mM NaCl); Diospyros kaki [Ciardiello 2004]
- 14.1 µmol/min/mg (purified recombinant enzyme, pH 8.5, 50°C, substrate apple pectin); Acetivibrio thermocellus [Rajulapati 2017]
- 14.8 µmol/min/mg (purified recombinant enzyme, pH 8.5, 50°C, substrate Citrus pectin DM 75%); Acetivibrio thermocellus [Rajulapati 2017]
- 15.67 µmol/min/mg (partially purified enzyme, pH 8., 50°C); Psidium guajava [Leite 2005]
- 176 µmol/min/mg; Fragaria x ananassa [Ly Nguyen 2002]
- 18.1 µmol/min/mg (purified recombinant enzyme, pH 8.5, 50°C, substrate Citrus pectin DM 85%); Acetivibrio thermocellus [Rajulapati 2017]
- 19.76 µmol/min/mg; Solanum lycopersicum [Guiavarc'h 2003]
- 194 µmol/min/mg (after 34fold purification, at pH 5.0 and 30°C); Aspergillus flavus [Jiang 2014]
- 1950 µmol/min/mg (pH 8.0, 20°C, no added NaCl); Actinidia chinensis [Ciardiello 2004]
- 2.26 µmol/min/mg (in the absence of Ca2+, pH 6.0, 30°C); Aspergillus aculeatus [Videcoq 2011]
- 2.54 µmol/min/mg (in the presence of 5 mM Ca2+, pH 6.0, 30°C); Citrus sinensis [Videcoq 2011]
- 206 µmol/min/mg (purified isozyme PME1); Malpighia glabra [de Assis 2007]
- 2253 µmol/min/mg (isozyme PME I after purification); Citrus bergamia [Laratta 2008]
- 2297 µmol/min/mg (isozyme PME II after purification); Citrus bergamia [Laratta 2008]
- 2333 µmol/min/mg (isozyme PME III after purification); Citrus bergamia [Laratta 2008]
- 2363.1 µmol/min/mg (purified native enzyme, pH 7.0, 37°C); Carica papaya [Kotnala 2018]
- 242.5 µmol/min/mg (purified enzyme, pH 7.0, 22°C); Capsicum annuum [Castro 2004]
- 2450 µmol/min/mg (pH 8.0, 20°C, 100 mM NaCl); Actinidia chinensis [Ciardiello 2004]
- 26.6 µmol/min/mg (pH 8.0, purified enzyme); Citrus sinensis [Do Amaral 2005]
- 26.68 µmol/min/mg; Solanum lycopersicum [Fachin 2002]
- 26.96 µmol/min/mg (partially purified enzyme, at pH 7.0, 22°C); Solanum lycopersicum [Verlent 2007]
- 2702 µmol/min/mg (purified enzyme immobilized onto porous glass beads, at 20°C); Prunus armeniaca [Karakus 2009]
- 283 µmol/min/mg; Ficus pumila var. awkeotsang [Ding 2002]
- 342 µmol/min/mg (after 35.4fold purification, at pH 4.7 and 50°C); Aspergillus niger [Jiang 2013]
- 4.36 µmol/min/mg (purified recombinant enzyme, pH 3.8, 37°C); Aspergillus niger [Zhang 2018]
- 5.7 µmol/min/mg (crude enzyme, at pH 5.0 and 30°C); Aspergillus flavus [Jiang 2014]
- 5.83 µmol/min/mg (crude extract, at 20°C); Prunus armeniaca [Karakus 2009]
- 5.9 µmol/min/mg (cell wall extract, at pH 7.0 and 30°C); Citrus sinensis [Savary 2013]
- 56 µmol/min/mg; Citrus sinensis [Lee 2003]
- 6.5 µmol/min/mg (after 7.93fold purification); Aspergillus pseudoglaucus [Arotupin 2008]
- 66 µmol/min/mg (purified isozyme PME2); Malpighia glabra [de Assis 2007]
- 68.6 µmol/min/mg (at pH 5.0 and 50°C); Penicillium oxalicum [Tu 2014]
- 7.59 µmol/min/mg (in the presence of 5 mM Ca2+, pH 6.0, 30°C); Aspergillus aculeatus [Videcoq 2011]
- 70.92 µmol/min/mg (after 12.2fold purification, at 20°C); Prunus armeniaca [Karakus 2009]
- 78 µmol/min/mg; Solanum lycopersicum [Lee 2003]
- 8.5 µmol/min/mg (purified recombinant enzyme, pH 8.5, 50°C, substrate Citrus pectin DM 25%); Acetivibrio thermocellus [Rajulapati 2017]
- 834-847 µmol/min/mg (purified isozymes); Solanum lycopersicum [Plaza 2007]
- 892 µmol/min/mg; Citrus x paradisi [Corredig 2000]
- 9.67 µmol/min/mg (supernatant, at pH 4.7 and 50°C); Aspergillus niger [Jiang 2013]
- 963 µmol/min/mg (after 163fold purification, at pH 7.0 and 30°C); Citrus sinensis [Savary 2013]

Function:
- analysis of the conserved and semi-conserved amino acid residues, homology modelling of CtPME structure reveals a characteristic right handed parallel alpha-helices, structure comparisons, overview. Molecular dynamic simulation of CtPME modelled structure, docking study of CtPME. Active site and ligand binding structures; Acetivibrio thermocellus [Rajulapati 2018]
- meta-analysis of biotic stress responsive expression of Oryza sativa PMEs; Oryza sativa [Jeong 2015]
- molecular dynamics simulations and electrostatic potential calculations. The substrate-binding groove is negatively charged. Enzyme sequence and activity comparisons to processive pectin methylesterases, e.g. from Aspergillus (Emericella) nidulans and Trichoderma reesei (Hypocrea jecorina), overview. Detailed structure analysis of a fungal isozyme Ani-PME2, which, while preserving key active-site residues, has distinctly different loop structures and surface electrostatic potential compared with plant, bacterial, and insect PMEs, molecular dynamics simulations on Ani-PME2. Homology modeling of the structure of isozyme Ani-PME1; Aspergillus niger [Kent 2016]
- evolution (depending on the presence or absence of the PME inhibitor (PMEI) domain at the N-terminus (also known as the PRO region), PMEs are grouped into either type-1 PME (with PMEI domain) or type-2 PME (without PMEI domain), phylogenetic analysis); Oryza sativa [Jeong 2015]
- evolution (in Arabidopsis thaliana, 66 PMEs and a similarly high number of pectin methylesterase inhibitors, PMEIs, have so far been identified); Arabidopsis thaliana [Senechal 2017]
- evolution (sequence comparisons of pectinesterase enzymes from Citrus sinensis, Arabidopsis thaliana, and Botrytis cinerea); Citrus sinensis, Arabidopsis thaliana, Botrytis cinerea [L'Enfant 2015]
- evolution (the deduced PME-ZJ5A protein structure contains a catalytic domain and a putative N-terminal signal peptide (residues 1-19) of carbohydrate esterase family 8); Aspergillus niger [Zhang 2018]
- evolution (the enzyme belongs to the family 8 of carbohydrate esterases (CE8) of the pectin methylesterase superfamily); Acetivibrio thermocellus [Rajulapati 2018]
- evolution (the enzyme belongs to the family of class 8 carbohydrate esterases. PMEs are classified into either Type-1 (with a PMEI domain at the N-terminus) or Type-2 (no PMEI domain). The highest PME activity is detected in samples isolated from green fruits, whereas soluble proteins isolated from green and red fruit possess the lowest PMEI inhibitor activity. Root and stems possess high PME activities, while low activities are detected in leaf tissues, suggesting that vegetative tissues also undergo dynamic pectin modification); Solanum lycopersicum [Jeong 2018]
- evolution (thermostable pectin methylesterase (CtPME) from Clostridium thermocellum belongs to family 8 carbohydrate esterase (CE8)); Acetivibrio thermocellus [Rajulapati 2017]
- malfunction (Atpme3-1 loss-of-function mutants exhibit phenotypes distinct from the wild-type, and show earlier germination and reduction of root hair production, correlated with the accumulation of a 21.5-kDa protein in the different organs of 4-day-old Atpme3-1 seedlings grown in the dark, as well as in 6-week-old mutant plants. Microarray analysis shows significant downregulation of the genes encoding several pectin-degrading enzymes and enzymes involved in lipid and protein metabolism in the hypocotyl of 4-day-old dark grown mutant seedlings. Accordingly, there is a decrease in proteolytic activity of the mutant as compared with the wild-type. Among the genes specifying seed storage proteins, two encoding cruciferins are upregulated. Overexpression of four cruciferin genes in the mutant Atpme3-1, in which precursors of the alpha- and beta-subunits of CRUCIFERIN accumulate); Arabidopsis thaliana [Senechal 2017]
- malfunction (a defect in mucilage extrusion is observed in a PME6 mutant and is shown to be a pleiotropic effect of the changes in embryo. hms-1 Embryo defect phenotype, the embryo cell size is decreased, the hms-1 radicals and cotyledons both have a reduced cell perimeter compared with the wild-type, overview. The PME activity is decreased and the degree of methyl esterification is increased in hms-1 7-DPA mutant seeds); Arabidopsis thaliana [Levesque-Tremblay 2015]
- malfunction (expression analysis of enzyme inhibiting PMEI genes in response to male sterility, overview); Brassica rapa subsp. pekinensis [Tan 2018]
- malfunction (inhibition of the activation of the enzyme PME retardes the hydrolysis of pectin and texture softening during storage, e.g. by lowering pH and ethylene concentration); Psidium guajava [Garcia-Betanzos 2017]
- malfunction (loss-of-function mutant alleles of pectin methylesterase35 show a pendant stem phenotype and an increased deformation rate of the stem); Arabidopsis thaliana [Hongo 2012]
- malfunction (mutations in the pglA, pmt, pel and pelL genes have minimal effects on virulence); Xanthomonas oryzae pv. oryzae [Tayi 2016]
- malfunction (suppressing expression of PMEs in tomato fruit reduces the amount of Ca2+ bound to the cell wall, and also reduces fruit susceptibility to Blossom-end rot); Solanum lycopersicum [de Freitas 2012]
- malfunction (the number of adventitious roots is 30% increased in the pme3-1 mutant); Arabidopsis thaliana [Guenin 2011]
- metabolism (guard cell walls concerted with the action of cell-wall enzymes, acting on the cell wall polymers for stomatal movements, regulation, overview); Arabidopsis thaliana [Wu 2017]
- metabolism (the role of PME on CH4 efflux potential is examined. PME is found to substantially reduce the potential for aerobic CH4 emissions upon demethylation of pectin); Dickeya chrysanthemi, Citrus sinensis, Aspergillus sp. [Bruhn 2009]
- physiological function (Aspergillus niger contains a non-processive, salt-requiring, and acidophilic pectin methylesterase); Aspergillus niger [Kent 2016]
- physiological function (although foliar pectin methylesterase activity is related to methanol emission, other factors must also be considered when predicting methanol emission); Solanum lycopersicum [Oikawa 2011]
- physiological function (compared to six fruit rot fungi, Aspergillus niger and Aspergillus flavus produce higher PME after 14 days of incubation and in both these species are responsible for higher PME after 4 days of incubation in grape juice extract); Aspergillus flavus [Suryam 2008]
- physiological function (compared to six fruit rot fungi, Aspergillus niger and Aspergillus flavus produce higher PME after 14 days of incubation and in both these species are responsible ofr higher PME after 4 days of incubation period in grape juice extract); Aspergillus niger [Suryam 2008]
- physiological function (enzyme pectin methylesterase catalyzes hydrolysis of the methoxyl group of pectins, producing pectin acid. The decrease in the degree of pectin methoxylation may, in turn, trigger various processes that can affect fruit texture and firmness. PME activity is related to fruit softening with the disintegration of the cell wall and modifications of the pectin fraction. Because their principal substrate is the methoxyl group of pectins, hydrolysis of these compounds occurs. The fruits pass from the ripe to overripe stage with increased pectin hydrolysis. Activity of pectin methylesterase affets the layer of candeuba wax solid lipid nanoparticles (SLN) and xanthan gum (XG, xanthan gum derived from Xanthomonas campestris) as coatings on guava fruits, that shall inhibit the maturation process of the fruits. The best results are achieved from the fruits coated with 65 g/L of SLN and stored at 10°C, as they show the lowest O2 and CO2 respiration rates and, consequently, less weight loss. They also have the best retention of ascorbic acid and total phenol content, with less change in fruit color compared to the control guava and those coated only with XG. These findings indicate that this batch continues the natural maturation process, but at a slower rate than the other samples. The firmness is affected by the activity of the enzyme pectin methylesterase, but results show that the 65 g/l coating is efficient in maintaining fruit texture. 75 g/l Coating produces epoxy compounds in the fruit, causing physiological damage, and the guava coated with XG only have a maturation rate similar to that of the control fruit. Coating with lower concentration of submicron particles presenting a greater firmness can be related to its higher total phenol content, phenolic-pectin interactions demonstrate conservation of cell wall integrity explained by the cross-linking between a hydroxycinnamic acid, such as gallic acid, and the polysaccharide, such as pectin, in the cell wall, which leads to the formation of esterified phenolic compounds. This crosslinking may increase plant cell wall rigidity which helps to preserve firmness); Psidium guajava [Garcia-Betanzos 2017]
- physiological function (functional properties of pectin rely on molecular weight and degree of esterification, and thus deesterification by PME influences the pectin functionality); Carica papaya [Kotnala 2018]
- physiological function (high expression of pectin methylesterases increases Ca2+ bound to the cell wall, subsequently decreasing Ca2+ available for other cellular functions and thereby increasing fruit susceptibility to Blossom-end rot); Solanum lycopersicum [de Freitas 2012]
- physiological function (highly methyl esterified seeds' (gene PME6) is a pectin methyl esterase involved in embryo development, it is required for normal embryo development. Enzyme HMS causes the softening of plant tissues. Isozyme HMS plays an important role in embryo growth); Arabidopsis thaliana [Levesque-Tremblay 2015]
- physiological function (in tubers containing a higher level of total PME activity, there is a reduced degree of methylation of cell wall pectin and consistently higher peak force and work done values during the fracture of cooked tuber samples); Solanum tuberosum, Solanum phureja [Ross 2011]
- physiological function (isoform PME3 acts as a susceptibility factor and is required for the initial colonization of the host tissue by Pectobacterium carotovorum and Botrytis cinerea); Arabidopsis thaliana [Raiola 2011]
- physiological function (isoform PME3 plays a role in adventitious rooting); Arabidopsis thaliana [Guenin 2011]
- physiological function (isoform PME35-mediated demethylesterification of the primary cell wall directly regulates the mechanical strength of the supporting tissue); Arabidopsis thaliana [Hongo 2012]
- physiological function (pectin is an important cell wall polysaccharide required for cellular adhesion, extension, and plant growth. The pectic methylesterification status of guard cell walls influences the movement of stomata in response to different stimuli. Pectin methylesterase (PME) has a profound effect on cell wall modification, especially on the degree of pectic methylesterification during heat response. Isozyme PME34 plays a significant role in heat tolerance through the regulation of stomatal movement, PME34 specifically regulates stomatal aperture in response to heat, overview. The opening and closure of stomata is mediated by changes in response to a given stimulus, might require a specific cell wall modifying enzyme to function properly); Arabidopsis thaliana [Wu 2017]
- physiological function (pectin methylesterases (PMEs) are present in phytopathogens such as bacteria and fungi); Botrytis cinerea [L'Enfant 2015]
- physiological function (pectin methylesterases (PMEs) belonging to carbohydrate esterase family 8 cleave the ester bond between a galacturonic acid and an methyl group. The resulting change in methylesterification level plays an important role during the growth and development of plants. Optimal pectin methylesterification status in each cell type is determined by the balance between PME activity and posttranslational PME inhibition by PME inhibitors (PMEIs)); Citrus sinensis [Nguyen 2017]
- physiological function (pectin methylesterases (PMEs) play a central role in pectin remodeling during plant development); Citrus sinensis, Arabidopsis thaliana [L'Enfant 2015]
- physiological function (pectin, which is enriched in primary cell walls and middle lamellae, is an essential polysaccharide in all higher plants. Homogalacturonans (HGA), a major form of pectin, are synthesized and methylesterified by enzymes localized in the Golgi apparatus and transported into the cell wall. Depending on cell type, the degree and pattern of pectin methylesterification are strictly regulated by cell wall-localized pectin methylesterases (PMEs). The removal of methyl groups by PMEs play important roles in rice growth and development. Optimal pectin methylesterification status in each cell type is determined by the balance between PME activity and posttranslational PME inhibition by PME inhibitors (PMEIs)); Oryza sativa [Jeong 2015]
- physiological function (plant and bacterial pectin methylesterases (PMEs) perform the catalysis with a processive catalytic mechanism, unlike fungal PME whose activity leads to a random repartition of non-esterified carboxyl groups); Sphenophorus levis [Habrylo 2018]
- physiological function (presence of four pectin homogalacturonan (HG) degrading genes in the genome of Xoo. The four HG degrading genes include one polygalacturonase (pglA), one pectin methyl esterase (pmt) and two pectate lyases (pel and pelL). PglA is the major pectin degrading enzyme produced by Xoo. The pectin methyl esterase, Pmt, is the pectin deesterifying enzyme secreted by Xoo as evident from the enzymatic activity assay performed using pectin as the substrate. Compared to cellulases and xylanases, the HG degrading enzymes may not have a major role in the pathogenicity of strain BXO43); Xanthomonas oryzae pv. oryzae [Tayi 2016]
- physiological function (regulation of enzyme PME may control the physical properties and structure of the plant cell wall. Evidence for a link between AtPME3, present in the cell wall, and CRUCIFERIN metabolism that occurs in vacuoles is provided); Arabidopsis thaliana [Senechal 2017]
- physiological function (the enzyme catalyzes the de-methylesterification of pectin in plant cell walls during cell elongation); Linum usitatissimum [Mareck 2012]
- physiological function (the enzyme is involved in the metabolism (i.e., remodelling) of the cell-wall pectin and, hence, takes part in important physiological processes associated with both vegetative and reproductive plant development, including cell wall extension and stiffening, cellular adhesion and separation, fruit ripening, wood development, stem elongation, leaf growth, microsporogenesis, seed germination, and pollen tube growth. In addition, the enzyme is associated with plant defence responses upon biotic (including insect herbivory) or abiotic (e.g., cold, wounding) stresses. Pectin methylesterase is a ribosome-inactivating protein, inhibiting the translation process); Solanum lycopersicum, Daucus carota subsp. sativus [Jolie 2010]
- physiological function (the recovery of heat shock protein-released Ca2+ in Ca2+-pectate reconstitution through pectin methylesterase activity is required for cell wall remodelling during heat shock protein in soybean which, in turn, retains plasma membrane integrity and co-ordinates with heat shock proteins to confer thermotolerance); Glycine max [Wu 2010]

References:
[Moustacas 1986] Moustacas, A.M.; Nari, J.; Diamantidis, G.; Noat, C.; Crasnier, M Electrostatic effects and the dynamics of enzyme reactions at the surface of plant cells. 2. The role of pectin methyl esterase in the modulation of electrostatic effects in soybean cell walls (1986), Eur. J. Biochem., 155, 191-197.
[Ueda 1982] Ueda, S.; Fujio, Y.; Lim, H.Y. Production and some properties of pectic enzymes from Aspergillus oryzae A-3 (1982), J. Appl. Biochem., 4, 524-532.
[Giovane 1996] Giovane, A.; Laratta, B.; Loiudice, R.; Quagliuolo, L.; Castaldo, D.; Servillo, L. Determination of residual pectin methylesterase activity in food products (1996), Biotechnol. Appl. Biochem., 23, 181-184.
[Pitkänen 1992] Pitkänen, K.; Heikinheimo, R.; Pakkanen, R. Purification and characterization of Erwinia chrysanthemi B374 pectin methylesterase produced by Bacillus subtilis (1992), Enzyme Microb. Technol., 14, 832-836.
[Ly Nguyen 2002] Ly Nguyen, B.; Van Loey, A.; Fachin, D.; Verlent, I.; Indrawati; Hendrickx, M.; Hendrickx, I.M. Purification, characterization, thermal, and high-pressure inactivation of pectin methylesterase from bananas (cv Cavendish) (2002), Biotechnol. Bioeng., 78, 683-691.
[Fachin 2002] Fachin, D.; Van Loey, A.M.; Nguyen, B.L.; Verlent, I.; Indrawati; Hendrickx, M.E. Comparative Study of the inactivation kinetics of pectin methylesterase in tomato juice and purified form (2002), Biotechnol. Prog., 18, 739-744.
[Guiavarc'h 2003] Guiavarc'h, Y.; Sila, D.; Duvetter, T.; Van Loey, A.; Hendrickx, M. Influence of sugars and polyols on the thermal stability of purified tomato and cucumber pectinmethylesterases: a basis for TTI development (2003), Enzyme Microb. Technol., 33, 544-555.
[Corredig 2000] Corredig, M.; Wicker, L. Role of cations in the catalysis of thermostable pectinmethylesterase extracted from Marsh grapefruit pulp (2000), J. Agric. Food Chem., 48, 3238-3244.
[Ding 2002] Ding, J.L.; Hsu, J.S.; Wang, M.M.; Tzen, J.T. Purification and glycosylation analysis of an acidic pectin methylesterase in jelly fig (Ficus awkeotsang) achenes (2002), J. Agric. Food Chem., 50, 2920-2925.
[Lee 2003] Lee, C.W.; Wu, M.C.; Lee, B.H.; Jiang, C.M.; Chang, H.M. Changes in molecular weight of transacylated pectin catalyzed by tomato and citrus pectinesterases as determined by gel permeation chromatography (2003), J. Agric. Food Chem., 51, 5455-5461.
[Leite 2005] Leite, K.M.d.S.C.; Tadiotti, A.C.; Baldochi, D.; Oliveira, O.M.M.F. Partial purification, heat stability and kinetic characterization of the pectinmethylesterase from Brazilian guava, Paluma cultivars (2005), Food Chem., 94, 565-572.
[Castro 2004] Castro, S.M.; Van Loey, A.; Saraiva, J.A.; Smout, C.; Hendrickx, M. Activity and process stability of purified green pepper (Capsicum annuum) pectin methylesterase (2004), J. Agric. Food Chem., 52, 5724-5729.
[Ciardiello 2004] Ciardiello, M.A.; Tamburrini, M.; Tuppo, L.; Carratore, V.; Giovane, A.; Mattei, B.; Camardella, L. Pectin methylesterase from kiwi and kaki fruits: Purification, characterization, and role of pH in the enzyme regulation and interaction with the kiwi proteinaceous inhibitor (2004), J. Agric. Food Chem., 52, 7700-7703.
[Do Amaral 2005] Do Amaral, S.H.; De Assis, S.A.; Oliveira, O.M.M.D.F. Partial purification and characterization of pectin methylesterase from orange (Citrus sinensis) CV. Pera-Rio (2005), J. Food Biochem., 29, 367-380.
[Fries 2007] Fries, M.; Ihrig, J.; Brocklehurst, K.; Shevchik, V.E.; Pickersgill, R.W. Molecular basis of the activity of the phytopathogen pectin methylesterase (2007), EMBO J., 26, 3879-3887.
[Verlent 2007] Verlent, I.; Hendrickx, M.; Verbeyst, L.; Van Loey, A. Effect of temperature and pressure on the combined action of purified tomato pectinmethylesterase and polygalacturonase in presence of pectin (2007), Enzyme Microb. Technol., 40, 1141-1146.
[Carbonell 2006] Carbonell, J.V.; Contreras, P.; Carbonell, L.; Navarro, J.L. Pectin methylesterase activity in juices from mandarins, oranges and hybrids (2006), Eur. Food Res. Technol., 222, 478.
[Plaza 2007] Plaza, L.; Duvetter, T.; Monfort, S.; Clynen, E.; Schoofs, L.; Van Loey, A.M.; Hendrickx, M.E. Purification and thermal and high-pressure inactivation of pectinmethylesterase isoenzymes from tomatoes (Lycopersicon esculentum): a novel pressure labile isoenzyme (2007), J. Agric. Food Chem., 55, 9259-9265.
[de Assis 2007] de Assis, S.A.; Martins, A.B.; Oliveira, O.M. Purification and characterization of pectin methylesterase from acerola (Malpighia glabra L.) (2007), J. Sci. Food Agric., 87, 1845-1849.
[Arotupin 2008] Arotupin, D.J.; Akinyosoye, F.A.; Onifade, A.K. Purification and characterization of pectin methylesterase from Aspergillus repens isolated from cultivated soil (2008), Afr. J. Biotechnol., 7, 1991-1998.
[Laratta 2008] Laratta, B.; De Masi, L.; Minasi, P.; Giovane, A. Pectin methylesterase in Citrus bergamia R.: purification, biochemical characterization and sequence of the exon related to the enzyme active site (2008), Food Chem., 110, 829-837.
[Karakus 2009] Karakus, E.; Pekyardimci, S. Immobilization of apricot pectinesterase (Prunus armeniaca L.) on porous glass beads and its characterization (2009), J. Mol. Catal. B, 56, 13-19.
[Dedeurwaerder 2009] Dedeurwaerder, S.; Menu-Bouaouiche, L.; Mareck, A.; Lerouge, P.; Guerineau, F. Activity of an atypical Arabidopsis thaliana pectin methylesterase (2009), Planta, 229, 311-321.
[Suryam 2008] Suryam, A.; Charya, M. Pectin methyl esterase (PME) Production by six fruit rot fungi (2008), Asian J. Microbiol. Biotechnol. Environ. Sci., 10, 793-796.
[Bruhn 2009] Bruhn, D.; Mikkelsen, T.N.; Obro, J.; Willats, W.G.; Ambus, P. Effects of temperature, ultraviolet radiation and pectin methyl esterase on aerobic methane release from plant material (2009), Plant Biol., 11 Suppl 1, 43-48.
[Videcoq 2011] Videcoq, P.; Garnier, C.; Robert, P.; Bonnin, E. Influence of calcium on pectin methylesterase behaviour in the presence of medium methylated pectins (2011), Carbohydr. Polym., 86, 1657-1664.
[Jolie 2010] Jolie, R.P.; Duvetter, T.; Van Loey, A.M.; Hendrickx, M.E. Pectin methylesterase and its proteinaceous inhibitor: a review (2010), Carbohydr. Res., 345, 2583-2595.
[Wu 2010] Wu, H.C.; Hsu, S.F.; Luo, D.L.; Chen, S.J.; Huang, W.D.; Lur, H.S.; Jinn, T.L. Recovery of heat shock-triggered released apoplastic Ca2+ accompanied by pectin methylesterase activity is required for thermotolerance in soybean seedlings (2010), J. Exp. Bot., 61, 2843-2852.
[Ross 2011] Ross, H.A.; Wright, K.M.; McDougall, G.J.; Roberts, A.G.; Chapman, S.N.; Morris, W.L.; Hancock, R.D.; Stewart, D.; Tucker, G.A.; James, E.K.; Taylor, M.A. Potato tuber pectin structure is influenced by pectin methyl esterase activity and impacts on cooked potato texture (2011), J. Exp. Bot., 62, 371-381.
[Oikawa 2011] Oikawa, P.Y.; Giebel, B.M.; da Silveira Lobo OReilly Sternberg, L.; Li, L.; Timko, M.P.; Swart, P.K.; Riemer, D.D.; Mak, J.E.; Lerdau, M.T. Leaf and root pectin methylesterase activity and 13C/12C stable isotopic ratio measurements of methanol emissions give insight into methanol production in Lycopersicon esculentum (2011), New Phytol., 191, 1031-1040.
[Guenin 2011] Guenin, S.; Mareck, A.; Rayon, C.; Lamour, R.; Assoumou Ndong, Y.; Domon, J.M.; Senechal, F.; Fournet, F.; Jamet, E.; Canut, H.; Percoco, G.; Mouille, G.; Rolland, A.; Rusterucci, C.; Guerineau, F.; Van Wuytswinkel, O.; Gillet, F.; Driouich, A.; Lerouge, P.; Gutierrez, L.; Pelloux, J. Identification of pectin methylesterase 3 as a basic pectin methylesterase isoform involved in adventitious rooting in Arabidopsis thaliana (2011), New Phytol., 192, 114-126.
[Tu 2014] Tu, T.; Bai, Y.; Luo, H.; Ma, R.; Wang, Y.; Shi, P.; Yang, P.; Meng, K.; Yao, B. A novel bifunctional pectinase from Penicillium oxalicum SX6 with separate pectin methylesterase and polygalacturonase catalytic domains (2014), Appl. Microbiol. Biotechnol., 98, 5019-5028.
[Jiang 2014] Jiang, X.; Jia, Q.; Chen, L.; Chen, Q.; Yang, Q. Recombinant expression and inhibition mechanism analysis of pectin methylesterase from Aspergillus flavus (2014), FEMS Microbiol. Lett., 355, 12-19.
[Savary 2013] Savary, B.J.; Vasu, P.; Cameron, R.G.; McCollum, T.G.; Nunez, A. Structural characterization of the thermally tolerant pectin methylesterase purified from Citrus sinensis fruit and its gene sequence (2013), J. Agric. Food Chem., 61, 12711-12719.
[Jiang 2013] Jiang, X.; Chen, P.; Yin, M.; Yang, Q. Constitutive expression, purification and characterisation of pectin methylesterase from Aspergillus niger in Pichia pastoris for potential application in the fruit juice industry (2013), J. Sci. Food Agric., 93, 375-381.
[Raiola 2011] Raiola, A.; Lionetti, V.; Elmaghraby, I.; Immerzeel, P.; Mellerowicz, E.J.; Salvi, G.; Cervone, F.; Bellincampi, D. Pectin methylesterase is induced in Arabidopsis upon infection and is necessary for a successful colonization by necrotrophic pathogens (2011), Mol. Plant Microbe Interact., 24, 432-440.
[Hongo 2012] Hongo, S.; Sato, K.; Yokoyama, R.; Nishitani, K. Demethylesterification of the primary wall by pectin methylesterase35 provides mechanical support to the Arabidopsis stem (2012), Plant Cell, 24, 2624-2634.
[de Freitas 2012] de Freitas, S.T.; Handa, A.K.; Wu, Q.; Park, S.; Mitcham, E.J. Role of pectin methylesterases in cellular calcium distribution and blossom-end rot development in tomato fruit (2012), Plant J., 71, 824-835.
[Mareck 2012] Mareck, A.; Lamour, R.; Schaumann, A.; Chan, P.; Driouich, A.; Pelloux, J.; Lerouge, P. Analysis of LuPME3, a pectin methylesterase from Linum usitatissimum, revealed a variability in PME proteolytic maturation (2012), Plant Signal. Behav., 7, 59-61.
[Rajulapati 2018] Rajulapati, V.; Sharma, K.; Dhillon, A.; Goyal, A. SAXS and homology modelling based structure characterization of pectin methylesterase a family 8 carbohydrate esterase from Clostridium thermocellum ATCC 27405 (2018), Arch. Biochem. Biophys., 641, 39-49 .
[Garcia-Betanzos 2017] Garcia-Betanzos, C.I.; Hernandez-Sanchez, H.; Bernal-Couoh, T.F.; Quintanar-Guerrero, D.; Zambrano-Zaragoza, M.L. Physicochemical, total phenols and pectin methylesterase changes on quality maintenance on guava fruit (Psidium guajava L.) coated with candeuba wax solid lipid nanoparticles-xanthan gum (2017), Food Res. Int., 101, 218-227 .
[Habrylo 2018] Habrylo, O.; Evangelista, D.E.; Castilho, P.V.; Pelloux, J.; Henrique-Silva, F. The pectinases from Sphenophorus levis Potential for biotechnological applications (2018), Int. J. Biol. Macromol., 112, 499-508 .
[L'Enfant 2015] L'Enfant, M.; Domon, J.M.; Rayon, C.; Desnos, T.; Ralet, M.C.; Bonnin, E.; Pelloux, J.; Pau-Roblot, C. Substrate specificity of plant and fungi pectin methylesterases identification of novel inhibitors of PMEs (2015), Int. J. Biol. Macromol., 81, 681-691 .
[Kent 2016] Kent, L.M.; Loo, T.S.; Melton, L.D.; Mercadante, D.; Williams, M.A.; Jameson, G.B. Structure and properties of a non-processive, salt-requiring, and acidophilic pectin methylesterase from Aspergillus niger provide insights into the key determinants of processivity control (2016), J. Biol. Chem., 291, 1289-1306 .
[Senechal 2017] Senechal, F.; Habrylo, O.; Hocq, L.; Domon, J.M.; Marcelo, P.; Lefebvre, V.; Pelloux, J.; Mercadante, D. Structural and dynamical characterization of the pH-dependence of the pectin methylesterase-pectin methylesterase inhibitor complex (2017), J. Biol. Chem., 292, 21538-21547 .
[Zhang 2018] Zhang, Z.; Dong, J.; Zhang, D.; Wang, J.; Qin, X.; Liu, B.; Xu, X.; Zhang, W.; Zhang, Y. Expression and characterization of a pectin methylesterase from Aspergillus niger ZJ5 and its application in fruit processing (2018), J. Biosci. Bioeng., 126, 690-696 .
[Kotnala 2018] Kotnala, B.; N, S.M.; Vasu, P. Purification and characterization of a salt-dependent pectin methylesterase from Carica papaya fruit mesocarp-exocarp tissue (2018), J. Food Sci., 83, 2062-2070 .
[Jeong 2015] Jeong, H.Y.; Nguyen, H.P.; Lee, C. Genome-wide identification and expression analysis of rice pectin methylesterases implication of functional roles of pectin modification in rice physiology (2015), J. Plant Physiol., 183, 23-29 .
[Nguyen 2017] Nguyen, H.P.; Jeong, H.Y.; Jeon, S.H.; Kim, D.; Lee, C. Rice pectin methylesterase inhibitor28 (OsPMEI28) encodes a functional PMEI and its overexpression results in a dwarf phenotype through increased pectin methylesterification levels (2017), J. Plant Physiol., 208, 17-25 .
[Rajulapati 2017] Rajulapati, V.; Goyal, A. Molecular cloning, expression and characterization of pectin methylesterase (CtPME) from Clostridium thermocellum (2017), Mol. Biotechnol., 59, 128-140 .
[Tan 2018] Tan, C.; Liu, Z.; Huang, S.; Li, C.; Ren, J.; Tang, X.; Liu, W.; Peng, S.; Feng, H. Pectin methylesterase inhibitor (PMEI) family can be related to male sterility in Chinese cabbage (Brassica rapa ssp. pekinensis) (2018), Mol. Genet. Genomics, 293, 343-357 .
[Levesque-Tremblay 2015] Levesque-Tremblay, G.; Mueller, K.; Mansfield, S.D.; Haughn, G.W. Highly methyl esterified seeds is a pectin methyl esterase involved in embryo development (2015), Plant Physiol., 167, 725-737 .
[Jeong 2018] Jeong, H.Y.; Nguyen, H.P.; Eom, S.H.; Lee, C. Integrative analysis of pectin methylesterase (PME) and PME inhibitors in tomato (Solanum lycopersicum) identification, tissue-specific expression, and biochemical characterization (2018), Plant Physiol. Biochem., 132, 557-565 .
[Wu 2017] Wu, H.C.; Huang, Y.C.; Stracovsky, L.; Jinn, T.L. Pectin methylesterase is required for guard cell function in response to heat (2017), Plant Signal. Behav., 12, e1338227 .
[Tayi 2016] Tayi, L.; Maku, R.V.; Patel, H.K.; Sonti, R.V. Identification of pectin degrading enzymes secreted by Xanthomonas oryzae pv. oryzae and determination of their role in virulence on rice (2016), PLoS ONE, 11, e0166396 .